# CPSF6-ITCH-NUDT21-POLR2A-UBAP2L complex

Organism: Homo sapiens

## Subunits
Cleavage and polyadenylation specificity factor subunit 6 (CPSF6, UniProt Q16630). Component of the cleavage factor Im complex (CFIm) that plays a key role in pre-mRNA 3'-processing. Involved in association with NUDT21/CPSF5 in pre-MRNA 3'-end poly(A) site cleavage and poly(A) addition. CPSF6 binds to cleavage and polyadenylation RNA substrates and promotes RNA looping.
E3 ubiquitin-protein ligase Itchy homolog (ITCH, UniProt Q96J02), EC 6.3.2.-. Acts as an E3 ubiquitin-protein ligase which accepts ubiquitin from an E2 ubiquitin-conjugating enzyme in the form of a thioester and then directly transfers the ubiquitin to targeted substrates. It catalyzes 'Lys-29'-, 'Lys-48'- and 'Lys-63'-linked ubiquitin conjugation. It is involved in the control of inflammatory signaling pathways. Is an essential component of a ubiquitin-editing protein complex, comprising also TNFAIP3, TAX1BP1 and RNF11, that ensures the transient nature of inflammatory signaling pathways. Promotes the association of the complex after TNF stimulation. Once the complex is formed, TNFAIP3 deubiquitinates 'Lys-63' polyubiquitin chains on RIPK1 and catalyzes the formation of 'Lys-48'-polyubiquitin chains. This leads to RIPK1 proteasomal degradation and consequently termination of the TNF- or LPS-mediated activation of NFKB1. Ubiquitinates RIPK2 by 'Lys-63'-linked conjugation and influences NOD2-dependent signal transduction pathways. Regulates the transcriptional activity of several transcription factors, and probably plays an important role in the regulation of immune response. Ubiquitinates NFE2 by 'Lys-63' linkages and is implicated in the control of the development of hematopoietic lineages. Critical regulator of T-helper (TH2) cytokine development through its ability to induce JUNB ubiquitination and degradation (By similarity). Ubiquitinates SNX9. Ubiquitinates CXCR4 and HGS/HRS and regulates sorting of CXCR4 to the degradative pathway. It is involved in the negative regulation of MAVS-dependent cellular antiviral responses. Ubiquitinates MAVS through 'Lys-48'-linked conjugation resulting in MAVS proteasomal degradation. Involved in the regulation of apoptosis and reactive oxygen species levels through the ubiquitination and proteasomal degradation of TXNIP. Mediates the antiapoptotic activity of epidermal growth factor through the ubiquitination and proteasomal degradation of p15 BID. Targets DTX1 for lysosomal degradation and controls NOTCH1 degradation, in the absence of ligand, through 'Lys-29'-linked polyubiquitination.
Cleavage and polyadenylation specificity factor subunit 5 (NUDT21, UniProt O43809). Component of the cleavage factor Im (CFIm) complex that plays a key role in pre-mRNA 3'-processing. Involved in association with CPSF6 or CPSF7 in pre-MRNA 3'-end poly(A) site cleavage and poly(A) addition. NUDT21/CPSF5 binds to cleavage and polyadenylation RNA substrates. The homodimer mediates simultaneous sequence-specific recognition of two 5'-UGUA-3' elements within the pre-mRNA. Binds to, but does not hydrolyze mono- and di-adenosine nucleotides. May have a role in mRNA export.
DNA-directed RNA polymerase II subunit RPB1 (POLR2A, UniProt P24928), EC 2.7.7.6; 2.7.7.48. DNA-dependent RNA polymerase catalyzes the transcription of DNA into RNA using the four ribonucleoside triphosphates as substrates. Largest and catalytic component of RNA polymerase II which synthesizes mRNA precursors and many functional non-coding RNAs. Forms the polymerase active center together with the second largest subunit. Pol II is the central component of the basal RNA polymerase II transcription machinery. It is composed of mobile elements that move relative to each other. RPB1 is part of the core element with the central large cleft, the clamp element that moves to open and close the cleft and the jaws that are thought to grab the incoming DNA template. At the start of transcription, a single stranded DNA template strand of the promoter is positioned within the central active site cleft of Pol II. A bridging helix emanates from RPB1 and crosses the cleft near the catalytic site and is thought to promote translocation of Pol II by acting as a ratchet that moves the RNA-DNA hybrid through the active site by switching from straight to bent conformations at each step of nucleotide addition. During transcription elongation, Pol II moves on the template as the transcript elongates. Elongation is influenced by the phosphorylation status of the C-terminal domain (CTD) of Pol II largest subunit (RPB1), which serves as a platform for assembly of factors that regulate transcription initiation, elongation, termination and mRNA processing. Acts as a RNA-dependent RNA polymerase when associated with small delta antigen of Hepatitis delta virus, acting both as a replicate and transcriptase for the viral RNA circular genome.
Ubiquitin-associated protein 2-like (UBAP2L, UniProt Q14157)